Organism: Saccharomyces cerevisiae S288C
EC: 2.6.1.57; 2.6.1.7

## Reactions catalysed
2-Oxo-4-methylthiobutanoic acid + L-Phenylalanine => L-Methionine + 2-Ketobutyric acid
2-Oxo-3-phenylpropanoic acid (Mixture oxo and keto) + L-Alanine <=> Pyruvic acid + L-Phenylalanine
4-Hydroxyphenylpyruvic acid + L-Alanine <=> Pyruvic acid + L-Tyrosine
L-Tryptophan + 2-Oxo-3-phenylpropanoic acid (Mixture oxo and keto) => indole-3-pyruvate + L-Phenylalanine

## Function
General aromatic amino acid transaminase involved in several otherwise unrelated metabolic pathways. Mainly involved in tryptophan degradation. Active with phenylalanine, tyrosine and tryptophan as amino donors and with phenylpyruvate, hydroxyphenylpyruvate and pyruvate as amino acceptors. Does not accept glutamate or 2-oxoglutarate as substrates. Also active with methionine, leucine, glutamine and kynurenine. Catalyzes the formation of methionine from 2-keto-4-methylthiobutyrate (KMTB) in the methionine salvage pathway primarily using aromatic amino acids (tyrosine, phenylalanine and tryptophan) as the amino donors. Catalyzes the irreversible transamination of the L-tryptophan metabolite L-kynurenine to form kynurenic acid (KA) with pyruvate as amino acceptor.

Enzyme or complex: aromatic amino acid aminotransferase II (ARO9, UniProt P38840)